cellobiose degradation locus of Bacillus coagulans (PUL0023)

Experimentally studied polysaccharide utilization locus (dbCAN-PUL).
Substrate: cellobiose
Direction: degradation
Organism: Bacillus coagulans
Genome: NC_016023.1, 839150-844231
Loci: celRBAXC (Bcoa_0783-Bcoa_0787)
Evidence: RT-PCR, gene deletion mutant and growth assay, enzyme activity assay
PMID: 30519284
CAZyme families: GH1
Paper: Simultaneous consumption of cellobiose and xylose by Bacillus coagulans to circumvent glucose repression and identification of its cellobiose-assimilating operons. 30519284, Biotechnol Biofuels. 2018 Dec 1;11:320. doi: 10.1186/s13068-018-1323-5. eCollection 2018.

BACKGROUND: The use of inedible lignocellulosic biomasses for biomanufacturing provides important environmental and economic benefits for society. Efficient co-utilization of lignocellulosic biomass-derived sugars, primarily glucose and xylose, is critical for the viability of lignocellulosic biorefineries. However, the phenomenon of glucose repression prevents co-utilization of both glucose and xylose in cellulosic hydrolysates. RESULTS: To circumvent glucose repression, co-utilization of cellobiose and xylose by Bacillus coagulans NL01 was investigated. During co-fermentation of cellobiose and xylose, B. coagulans NL01 simultaneously consumed the sugar mixtures and exhibited an improved lactic acid yield compared with co-fermentation of glucose and xylose. Moreover, the cellobiose metabolism of B. coagulans NL01 was investigated for the first time. Based on comparative genomic analysis, two gene clusters that encode two different operons of the cellobiose-specific phosphoenolpyruvate-dependent phosphotransferase system (assigned as CELO1 and CELO2) were identified. For CELO1, five genes were arranged as celA (encoding EIIA(cel)), celB (encoding EIIB(cel)), celC (encoding EIIC(cel)), pbgl (encoding 6-phospho-beta-glucosidase), and celR (encoding a transcriptional regulator), and these genes were found to be ubiquitous in different B. coagulans strains. Based on gene knockout results, CELO1 was confirmed to be responsible for the transport and assimilation of cellobiose. For CELO2, the five genes were arranged as celR, celB, celA, celX (encoding DUF871 domain-containing protein), and celC, and these genes were only found in some B. coagulans strains. However, through a comparison of cellobiose fermentation by NL01 and DSM1 that only possess CELO1, it was observed that CELO2 might also play an important role in the utilization of cellobiose in vivo despite the fact that no pbgl gene was found. When CELO1 or CELO2 was expressed in Escherichia coli, the recombinant strain exhibited distinct cellobiose uptake and consumption. CONCLUSIONS: This study demonstrated the cellobiose-assimilating pathway of B. coagulans and provided a new co-utilization strategy of cellobiose and xylose to overcome the obstacles that result from glucose repression in a biorefinery system.

Genes in order:

BCOA_RS20695, 1-1437 (-): CAZyme, GH1
BCOA_RS20700 (celB), 1599-2954 (-): transporter, TC 4.A.3.2.8
BCOA_RS20705, 2976-3479 (-): hypothetical protein
BCOA_RS20710, 3678-4001 (-): transporter, TC 4.A.3.2.6
BCOA_RS20715, 4135-4467 (-): transporter, TC 4.A.3.2.2